Pathway: S-adenosyl-L-methionine biosynthesis
Organism: Desulfitobacterium hafniense (strain DSM 10664 / DCB-2)

Class: Amino-acid biosynthesis

Sub-pathway: S-adenosyl-L-methionine from L-methionine
Step 1 of 1: S-adenosylmethionine synthase, gene metK (Dhaf_3891), UniProt B8FSB9, EC 2.5.1.6
  L-methionine + ATP + H2O = S-adenosyl-L-methionine + phosphate + diphosphate [RHEA:21080]
  Cofactors: Mg(2+), K(+)
  Location: Cytoplasm
  Evidence for the pathway: by sequence model
